ic_1306: genome-scale metabolic model of Escherichia coli CFT073
A model in the BiGG Models knowledgebase.

The model has 2726 reactions, 1936 metabolites and 1306 genes. Metabolites by compartment: cytosol 1076, periplasm 475, extracellular space 385.

Subsystems (reactions, genes):
- Extracellular exchange: 384, 0
- Transport, Inner Membrane: 326, 231
- Transport, Outer Membrane Porin: 271, 6
- Glycerophospholipid Metabolism: 246, 24
- Cofactor and Prosthetic Group Biosynthesis: 228, 180
- Alternate Carbon Metabolism: 171, 149
- Nucleotide Salvage Pathway: 140, 77
- Cell Envelope Biosynthesis: 132, 49
- Inorganic Ion Transport and Metabolism: 120, 81
- Lipopolysaccharide Biosynthesis / Recycling: 56, 43
- Membrane Lipid Metabolism: 52, 15
- Oxidative Phosphorylation: 49, 91
- Transport, Outer Membrane: 46, 24
- Arginine and Proline Metabolism: 41, 39
- Murein Recycling: 37, 28
- Unassigned: 27, 33
- Purine and Pyrimidine Biosynthesis: 26, 22
- Glycolysis/Gluconeogenesis: 22, 32
- Tyrosine, Tryptophan, and Phenylalanine Metabolism: 21, 23
- tRNA Charging: 20, 20
- Transport Outer Membrane Porin: 20, 5
- Threonine and Lysine Metabolism: 19, 19
- Reactions with no subsystem: 18, 27
- Valine, Leucine, and Isoleucine Metabolism: 16, 15
- Murein Biosynthesis: 15, 10
- Transport: 15, 14
- Methionine Metabolism: 14, 13
- Cysteine Metabolism: 14, 25
- Citric Acid Cycle: 14, 21
- Glycine and Serine Metabolism: 14, 14
- Transport Inner Membrane: 13, 8
- Pentose Phosphate Pathway: 12, 13
- Pyruvate Metabolism: 11, 28
- Alanine and Aspartate Metabolism: 10, 13
- Histidine Metabolism: 10, 9
- Methylglyoxal Metabolism: 9, 8
- Nitrogen Metabolism: 9, 14
- Folate Metabolism: 9, 10
- Lipopolysaccharide Biosynthesis,  Recycling: 9, 5
- Anaplerotic Reactions: 8, 10
- Intracellular demand: 7, 0
- Transport; Inner Membrane: 7, 1
- Glutamate Metabolism: 6, 9
- Biomass and maintenance functions: 4, 1
- Glyoxylate Metabolism: 4, 4
- Exchange: 3, 3
- Lysine Metabolism: 3, 3
- Alternate Carbon source: 3, 5
- Lipopolysaccharide Biosynthesis Recycling: 2, 6
- penicillin breakdown: 2, 4
- iron metabolism: 2, 2
- Histidine metabolism: 1, 0
- Translation: 1, 1
- purine metabolism: 1, 1
- Tryptophan metabolism: 1, 1
- Tranpsort, Inner Membrane: 1, 1
- Benzoate degradation: 1, 1
- siderophore biosynthesis: 1, 1
- Aromatic Acid Breakdown: 1, 4
- Transport Outer Membrane: 1, 5

Biomass reaction E. coli biomass objective function (iJO1366) - WT - with 53.95 GAM estimate: 0.000223 10-Formyltetrahydrofolate [cytosol] + 0.000223 2-Demethylmenaquinol 8 [cytosol] + 2.5e-05 [2Fe-2S] iron-sulfur cluster [cytosol] + 0.000248 [4Fe-4S] iron-sulfur cluster [cytosol] + 0.000223 5-Methyltetrahydrofolate [cytosol] + 0.000279 Acetyl-CoA [cytosol] + 0.000223 Adenosylcobalamin [cytosol] + 0.499149 L-Alanine [cytosol] + 0.000223 S-Adenosyl-L-methionine [cytosol] + 0.28742 L-Arginine [cytosol] + 0.234232 L-Asparagine [cytosol] + 0.234232 L-Aspartate [cytosol] + 54.12 ATP [cytosol] + 0.000116 Bis-molybdopterin guanine dinucleotide [cytosol] + 2e-06 Biotin [cytosol] + 0.004952 Calcium [cytosol] + 0.000223 Chorismate [cytosol] + 0.004952 Chloride [cytosol] + 0.002944 Cardiolipin (tetrahexadecanoyl, n-C16:0) [periplasm] + 0.00229 Cardiolipin (tetrahexadec-9-enoyl, n-C16:1) [periplasm] + 0.00118 Cardiolipin (tetraoctadec-11-enoyl, n-C18:1) [periplasm] + 0.000168 Coenzyme A [cytosol] + 2.4e-05 Co2+ [cytosol] + 0.008151 Core oligosaccharide lipid A [extracellular space] + 0.129799 CTP [cytosol] + 0.000674 Copper [cytosol] + 0.088988 L-Cysteine [cytosol] + 0.024805 DATP [cytosol] + 0.025612 DCTP [cytosol] + 0.025612 DGTP [cytosol] + 0.024805 DTTP [cytosol] + 0.000223 Enterochelin [cytosol] + 0.000223 Flavin adenine dinucleotide oxidized [cytosol] + 0.006388 Fe2+ [cytosol] + 0.007428 Iron (Fe3+) [cytosol] + 0.255712 L-Glutamine [cytosol] + 0.255712 L-Glutamate [cytosol] + 0.595297 Glycine [cytosol] + 0.154187 Glycogen [cytosol] + 0.000223 Reduced glutathione [cytosol] + 0.209121 GTP [cytosol] + 48.7529 H2O [cytosol] + 0.000223 Heme O [cytosol] + 0.092056 L-Histidine [cytosol] + 0.282306 L-Isoleucine [cytosol] + 0.18569 Potassium [cytosol] + 0.437778 L-Leucine [cytosol] + 3e-06 Lipoate (protein bound) [cytosol] + 0.333448 L-Lysine [cytosol] + 3.1e-05 Malonyl CoA [cytosol] + 0.149336 L-Methionine [cytosol] + 0.008253 Magnesium [cytosol] + 0.000223 5,10-Methylenetetrahydrofolate [cytosol] + 0.000658 Manganese [cytosol] + 7e-06 Molybdate [cytosol] + 7e-06 Molybdopterin cytosine dinucleotide [cytosol] + 7e-06 Molybdopterin guanine dinucleotide [cytosol] + 0.000223 Menaquinol 8 [cytosol] + 0.001345 Two linked disacharide tripeptide murein units (uncrosslinked, middle of chain) [periplasm] + 0.000605 Two disacharide linked murein units, tripeptide crosslinked tetrapeptide (A2pm->D-ala) (middle of chain) [periplasm] + 0.005381 Two linked disacharide tetrapeptide murein units (uncrosslinked, middle of chain) [periplasm] + 0.005448 Two disacharide linked murein units, tetrapeptide corsslinked tetrapeptide (A2pm->D-ala) (middle of chain) [periplasm] + 0.000673 Three disacharide linked murein units (tetrapeptide crosslinked tetrapeptide (A2pm->D-ala) & tetrapeptide corsslinked tetrapeptide (A2pm->D-ala)) (middle of chain) [periplasm] + 0.001787 Nicotinamide adenine dinucleotide [cytosol] + 4.5e-05 Nicotinamide adenine dinucleotide - reduced [cytosol] + 0.000112 Nicotinamide adenine dinucleotide phosphate [cytosol] + 0.000335 Nicotinamide adenine dinucleotide phosphate - reduced [cytosol] + 0.012379 Ammonium [cytosol] + 0.000307 Nickel [cytosol] + 0.012366 Phosphatidylethanolamine (dihexadecanoyl, n-C16:0) [cytosol] + 0.031798 Phosphatidylethanolamine (dihexadecanoyl, n-C16:0) [periplasm] + 0.009618 Phosphatidylethanolamine (dihexadec-9enoyl, n-C16:1) [cytosol] + 0.024732 Phosphatidylethanolamine (dihexadec-9enoyl, n-C16:1) [periplasm] + 0.004957 Phosphatidylethanolamine (dioctadec-11-enoyl, n-C18:1) [cytosol] + 0.012747 Phosphatidylethanolamine (dioctadec-11-enoyl, n-C18:1) [periplasm] + 0.005707 Phosphatidylglycerol (dihexadecanoyl, n-C16:0) [cytosol] + 0.004892 Phosphatidylglycerol (dihexadecanoyl, n-C16:0) [periplasm] + 0.004439 Phosphatidylglycerol (dihexadec-9-enoyl, n-C16:1) [cytosol] + 0.003805 Phosphatidylglycerol (dihexadec-9-enoyl, n-C16:1) [periplasm] + 0.002288 Phosphatidylglycerol (dioctadec-11-enoyl, n-C18:1) [cytosol] + 0.001961 Phosphatidylglycerol (dioctadec-11-enoyl, n-C18:1) [periplasm] + 0.180021 L-Phenylalanine [cytosol] + 0.000223 Protoheme [cytosol] + 0.214798 L-Proline [cytosol] + 0.03327 Putrescine [cytosol] + 0.000223 Pyridoxal 5'-phosphate [cytosol] + 0.000223 Ubiquinol-8 [cytosol] + 0.000223 Riboflavin [cytosol] + 0.209684 L-Serine [cytosol] + 0.000223 Siroheme [cytosol] + 0.004126 Sulfate [cytosol] + 0.006744 Spermidine [cytosol] + 9.8e-05 Succinyl-CoA [cytosol] + 0.000223 5,6,7,8-Tetrahydrofolate [cytosol] + 0.000223 Thiamine diphosphate [cytosol] + 0.246506 L-Threonine [cytosol] + 0.055234 L-Tryptophan [cytosol] + 0.133993 L-Tyrosine [cytosol] + 5.5e-05 Undecaprenyl diphosphate [cytosol] + 0.140101 UTP [cytosol] + 0.411184 L-Valine [cytosol] + 0.000324 Zinc [cytosol] => 53.95 ADP [cytosol] + 53.95 H+ [cytosol] + 53.9459 Phosphate [cytosol] + 0.749831 Diphosphate [cytosol]

Biomass reaction E. coli biomass objective function (iJO1366) - core - with 53.95 GAM estimate: 0.000223 10-Formyltetrahydrofolate [cytosol] + 2.6e-05 [2Fe-2S] iron-sulfur cluster [cytosol] + 0.000223 2-Octaprenyl-6-hydroxyphenol [cytosol] + 0.00026 [4Fe-4S] iron-sulfur cluster [cytosol] + 0.513689 L-Alanine [cytosol] + 0.000223 S-Adenosyl-L-methionine [cytosol] + 0.295792 L-Arginine [cytosol] + 0.241055 L-Asparagine [cytosol] + 0.241055 L-Aspartate [cytosol] + 54.1248 ATP [cytosol] + 0.000122 Bis-molybdopterin guanine dinucleotide [cytosol] + 2e-06 Biotin [cytosol] + 0.005205 Calcium [cytosol] + 0.005205 Chloride [cytosol] + 0.000576 Coenzyme A [cytosol] + 2.5e-05 Co2+ [cytosol] + 0.133508 CTP [cytosol] + 0.000709 Copper [cytosol] + 0.09158 L-Cysteine [cytosol] + 0.026166 DATP [cytosol] + 0.027017 DCTP [cytosol] + 0.027017 DGTP [cytosol] + 0.026166 DTTP [cytosol] + 0.000223 Flavin adenine dinucleotide oxidized [cytosol] + 0.006715 Fe2+ [cytosol] + 0.007808 Iron (Fe3+) [cytosol] + 0.26316 L-Glutamine [cytosol] + 0.26316 L-Glutamate [cytosol] + 0.612638 Glycine [cytosol] + 0.215096 GTP [cytosol] + 48.6015 H2O [cytosol] + 0.094738 L-Histidine [cytosol] + 0.290529 L-Isoleucine [cytosol] + 0.195193 Potassium [cytosol] + 0.019456 KDO(2)-lipid IV(A) [extracellular space] + 0.450531 L-Leucine [cytosol] + 0.343161 L-Lysine [cytosol] + 0.153686 L-Methionine [cytosol] + 0.008675 Magnesium [cytosol] + 0.000223 5,10-Methylenetetrahydrofolate [cytosol] + 0.000691 Manganese [cytosol] + 7e-06 Molybdate [cytosol] + 0.013894 Two disacharide linked murein units, pentapeptide crosslinked tetrapeptide (A2pm->D-ala) (middle of chain) [periplasm] + 0.001831 Nicotinamide adenine dinucleotide [cytosol] + 0.000447 Nicotinamide adenine dinucleotide phosphate [cytosol] + 0.013013 Ammonium [cytosol] + 0.000323 Nickel [cytosol] + 0.017868 Phosphatidylethanolamine (dihexadecanoyl, n-C16:0) [cytosol] + 0.045946 Phosphatidylethanolamine (dihexadecanoyl, n-C16:0) [periplasm] + 0.054154 Phosphatidylethanolamine (dihexadec-9enoyl, n-C16:1) [cytosol] + 0.02106 Phosphatidylethanolamine (dihexadec-9enoyl, n-C16:1) [periplasm] + 0.185265 L-Phenylalanine [cytosol] + 0.000223 Protoheme [cytosol] + 0.221055 L-Proline [cytosol] + 0.000223 Pyridoxal 5'-phosphate [cytosol] + 0.000223 Riboflavin [cytosol] + 0.215792 L-Serine [cytosol] + 0.000223 Siroheme [cytosol] + 0.004338 Sulfate [cytosol] + 0.000223 5,6,7,8-Tetrahydrofolate [cytosol] + 0.000223 Thiamine diphosphate [cytosol] + 0.253687 L-Threonine [cytosol] + 0.056843 L-Tryptophan [cytosol] + 0.137896 L-Tyrosine [cytosol] + 5.5e-05 Undecaprenyl diphosphate [cytosol] + 0.144104 UTP [cytosol] + 0.423162 L-Valine [cytosol] + 0.000341 Zinc [cytosol] => 53.95 ADP [cytosol] + 53.95 H+ [cytosol] + 53.9457 Phosphate [cytosol] + 0.773903 Diphosphate [cytosol]